NGL3 (SGD:S000004587)
GO-CAM causal activity model. Organism: Saccharomyces cerevisiae S288C.

Annotated activities:
- NGL3 acts in polyadenylation-dependent RNA catabolic process [direct assay: PMID 21965533]
- NGL3 has poly(A)-specific ribonuclease activity [direct assay: PMID 21965533]
Other statements:
- NGL3 has no recorded location [no data found: GO_REF:0000015]